Pathway: L-valine biosynthesis
Organism: Bordetella bronchiseptica (strain ATCC BAA-588 / NCTC 13252 / RB50) (Alcaligenes bronchisepticus)

Class: Amino-acid biosynthesis

Sub-pathway: L-valine from pyruvate
Step 2 of 4: Ketol-acid reductoisomerase (NADP(+)), gene ilvC (BB3885), UniProt Q7WCP6, EC 1.1.1.86
  (2R)-2,3-dihydroxy-3-methylbutanoate + NADP(+) = (2S)-2-acetolactate + NADPH + H(+) [RHEA:22068]
  (2R,3R)-2,3-dihydroxy-3-methylpentanoate + NADP(+) = (S)-2-ethyl-2-hydroxy-3-oxobutanoate + NADPH + H(+) [RHEA:13493]
  Cofactors: Mg(2+)
  Function: Involved in the biosynthesis of branched-chain amino acids (BCAA). Catalyzes an alkyl-migration followed by a ketol-acid reduction of (S)-2-acetolactate (S2AL) to yield (R)-2,3-dihydroxy-isovalerate. In the isomerase reaction, S2AL is rearranged via a Mg-dependent methyl migration to produce 3-hydroxy-3-methyl-2-ketobutyrate (HMKB). In the reductase reaction, this 2-ketoacid undergoes a metal-dependent reduction by NADPH to yield (R)-2,3-dihydroxy-isovalerate.
  Evidence for the pathway: by sequence model
Step 3 of 4: Dihydroxy-acid dehydratase 1, gene ilvD1 (BB0431), UniProt Q7WQA2, EC 4.2.1.9
  (2R)-2,3-dihydroxy-3-methylbutanoate => 3-methyl-2-oxobutanoate + H2O [RHEA:24809]
  (2R,3R)-2,3-dihydroxy-3-methylpentanoate => (S)-3-methyl-2-oxopentanoate + H2O [RHEA:27694]
  Cofactors: [2Fe-2S] cluster, Mg(2+)
  Function: Functions in the biosynthesis of branched-chain amino acids. Catalyzes the dehydration of (2R,3R)-2,3-dihydroxy-3-methylpentanoate (2,3-dihydroxy-3-methylvalerate) into 2-oxo-3-methylpentanoate (2-oxo-3-methylvalerate) and of (2R)-2,3-dihydroxy-3-methylbutanoate (2,3-dihydroxyisovalerate) into 2-oxo-3-methylbutanoate (2-oxoisovalerate), the penultimate precursor to L-isoleucine and L-valine, respectively.
  Evidence for the pathway: by sequence model
Step 3 of 4: Dihydroxy-acid dehydratase 2, gene ilvD2 (BB2446), UniProt Q7WJP7, EC 4.2.1.9
  (2R)-2,3-dihydroxy-3-methylbutanoate => 3-methyl-2-oxobutanoate + H2O [RHEA:24809]
  (2R,3R)-2,3-dihydroxy-3-methylpentanoate => (S)-3-methyl-2-oxopentanoate + H2O [RHEA:27694]
  Cofactors: [2Fe-2S] cluster, Mg(2+)
  Evidence for the pathway: by sequence model
Step 3 of 4: Dihydroxy-acid dehydratase 3, gene ilvD3 (BB4216), UniProt Q7WFQ5, EC 4.2.1.9
  (2R)-2,3-dihydroxy-3-methylbutanoate => 3-methyl-2-oxobutanoate + H2O [RHEA:24809]
  (2R,3R)-2,3-dihydroxy-3-methylpentanoate => (S)-3-methyl-2-oxopentanoate + H2O [RHEA:27694]
  Cofactors: [2Fe-2S] cluster, Mg(2+)
  Evidence for the pathway: by sequence model
